Ligand: NPB
Organism: Homo sapiens
Protein name: Neuropeptide B

Receptors in cell-cell communication lists:
- NPBWR1 (Neuropeptides B/W receptor type 1): listed by Baccin 2019 (via LIANA), CellChatDB (via LIANA), CellChatDB v2, CellPhoneDB (via LIANA), CellPhoneDB v5, CellTalkDB, ConnectomeDB2025, Guide to Pharmacology (via LIANA), HPMR (via LIANA), LIANA consensus, LRdb, NicheNet v1, NicheNet v2, OmniPath ligrecextra, Pavlicev 2017, Ramilowski 2015, connectomeDB2020, iTALK; NPW-B signalling; secreted signaling; KEGG: hsa04080; Signaling by Neuropeptide precursor; ligand-receptor; secreted ligand; literature supported; stimulation; PMID 12401809, 12118011
- NPBWR2 (Neuropeptides B/W receptor type 2): listed by CellPhoneDB (via LIANA), CellPhoneDB v5, CellTalkDB, ConnectomeDB2025, Guide to Pharmacology (via LIANA), LIANA consensus, LRdb, NicheNet v1, NicheNet v2, OmniPath ligrecextra, Pavlicev 2017, Ramilowski 2015, connectomeDB2020, iTALK; Signaling by Neuropeptide precursor; ligand-receptor; secreted ligand; literature supported; stimulation; PMID 12401809
- MTNR1A (Melatonin receptor type 1A): listed by CellTalkDB, LIANA consensus, LRdb, NicheNet v1, NicheNet v2, OmniPath ligrecextra; predicted; PMID 32196115
- ADRA2A (Alpha-2A adrenergic receptor): listed by CellTalkDB, LIANA consensus, LRdb, NicheNet v2, OmniPath ligrecextra; PMID 32196115
- GRM7 (Metabotropic glutamate receptor 7): listed by CellTalkDB, LIANA consensus, LRdb, NicheNet v2, OmniPath ligrecextra; PMID 32196115
- ACKR3 (Atypical chemokine receptor 3): listed by NicheNet v1; predicted
- AGTR2 (Type-2 angiotensin II receptor): listed by NicheNet v1; predicted
- APLNR (Apelin receptor): listed by NicheNet v1; predicted
- BDKRB1 (B1 bradykinin receptor): listed by NicheNet v1; predicted
- BDKRB2 (B2 bradykinin receptor): listed by NicheNet v1; predicted
- C3AR1 (C3a anaphylatoxin chemotactic receptor): listed by NicheNet v1; predicted
- C5AR1 (C5a anaphylatoxin chemotactic receptor 1): listed by NicheNet v1; predicted
- CCR1 (C-C chemokine receptor type 1): listed by NicheNet v1; predicted
- CCR10 (C-C chemokine receptor type 10): listed by NicheNet v1; predicted
- CCR2 (C-C chemokine receptor type 2): listed by NicheNet v1; predicted
- CCR3 (C-C chemokine receptor type 3): listed by NicheNet v1; predicted
- CCR4 (C-C chemokine receptor type 4): listed by NicheNet v1; predicted
- CCR5 (C-C chemokine receptor type 5): listed by NicheNet v1; predicted
- CCR6 (C-C chemokine receptor type 6): listed by NicheNet v1; predicted
- CCR7 (C-C chemokine receptor type 7): listed by NicheNet v1; predicted
- CCR8 (C-C chemokine receptor type 8): listed by NicheNet v1; predicted
- CCR9 (C-C chemokine receptor type 9): listed by NicheNet v1; predicted
- CXCR1 (C-X-C chemokine receptor type 1): listed by NicheNet v1; predicted
- CXCR2 (C-X-C chemokine receptor type 2): listed by NicheNet v1; predicted
- CXCR3 (C-X-C chemokine receptor type 3): listed by NicheNet v1; predicted
- CXCR4 (C-X-C chemokine receptor type 4): listed by NicheNet v1; predicted
- CXCR5 (C-X-C chemokine receptor type 5): listed by NicheNet v1; predicted
- CXCR6 (C-X-C chemokine receptor type 6): listed by NicheNet v1; predicted
- FPR1 (N-formyl peptide receptor 1): listed by NicheNet v1; predicted
- FPR2 (N-formyl peptide receptor 2): listed by NicheNet v1; predicted
- GALR1 (Galanin receptor type 1): listed by NicheNet v1; predicted
- GALR2 (Galanin receptor type 2): listed by NicheNet v1; predicted
- GALR3 (Galanin receptor type 3): listed by NicheNet v1; predicted
- GRM4 (Metabotropic glutamate receptor 4): listed by NicheNet v1; predicted
- HRH3 (Histamine H3 receptor): listed by NicheNet v1; predicted
- HRH4 (Histamine H4 receptor): listed by NicheNet v1; predicted
- HTR1A (5-hydroxytryptamine receptor 1A): listed by NicheNet v1; predicted
- HTR1B (5-hydroxytryptamine receptor 1B): listed by NicheNet v1; predicted
- HTR1D (5-hydroxytryptamine receptor 1D): listed by NicheNet v1; predicted
- HTR1F (5-hydroxytryptamine receptor 1F): listed by NicheNet v1; predicted
- HTR5A (5-hydroxytryptamine receptor 5A): listed by NicheNet v1; predicted
- LPAR1 (Lysophosphatidic acid receptor 1): listed by NicheNet v1; predicted
- LPAR2 (Lysophosphatidic acid receptor 2): listed by NicheNet v1; predicted
- MCHR1 (Melanin-concentrating hormone receptor 1): listed by NicheNet v1; predicted
- MTNR1B (Melatonin receptor type 1B): listed by NicheNet v1; predicted
- NMUR1 (Neuromedin-U receptor 1): listed by NicheNet v1; predicted
- NMUR2 (Neuromedin-U receptor 2): listed by NicheNet v1; predicted
- NPY1R (Neuropeptide Y receptor type 1): listed by NicheNet v1; predicted
- NPY2R (Neuropeptide Y receptor type 2): listed by NicheNet v1; predicted
- NPY4R (Neuropeptide Y receptor type 4): listed by NicheNet v1; predicted
- NPY5R (Neuropeptide Y receptor type 5): listed by NicheNet v1; predicted
- OPRD1 (Delta-type opioid receptor): listed by NicheNet v1; predicted
- OPRK1 (Kappa-type opioid receptor): listed by NicheNet v1; predicted
- OPRL1 (Nociceptin receptor): listed by NicheNet v1; predicted
- OPRM1 (Mu-type opioid receptor): listed by NicheNet v1; predicted
- P2RY14 (P2Y purinoceptor 14): listed by NicheNet v1; predicted
- PTGDR2 (Prostaglandin D2 receptor 2): listed by NicheNet v1; predicted
- RXFP3 (Relaxin-3 receptor 1): listed by NicheNet v1; predicted
- RXFP4 (Relaxin-3 receptor 2): listed by NicheNet v1; predicted
- SSTR1 (Somatostatin receptor type 1): listed by NicheNet v1; predicted
- SSTR2 (Somatostatin receptor type 2): listed by NicheNet v1; predicted
- SSTR3 (Somatostatin receptor type 3): listed by NicheNet v1; predicted
- SSTR4 (Somatostatin receptor type 4): listed by NicheNet v1; predicted
- SSTR5 (Somatostatin receptor type 5): listed by NicheNet v1; predicted